A drug

Properties:
- Formula: C20H19N5
- Exact mass: 329.1640
- Mol weight: 329.40

Efficacy:
- Antiviral, Reverse transcriptase inhibitor

Targets:
- HIV-1 reverse transcriptase

Pathways of the targets:
- Viral genome structure (ko03230)
- Viral replication (ko03240)
- Viral life cycle - HIV-1 (ko03250)

Class:
- Antiviral
- DG01889  Non-nucleoside reverse transcriptase inhibitor (NNRTI)
- DG03107  Anti-HIV agent
- DG01656  HIV reverse transcriptase inhibitor

This drug is Dapivirine (USAN/INN).
KEGG drug D11246

Classification:
- Anatomical Therapeutic Chemical (ATC) classification > G GENITO URINARY SYSTEM AND SEX HORMONES > G01 GYNECOLOGICAL ANTIINFECTIVES AND ANTISEPTICS > G01A ANTIINFECTIVES AND ANTISEPTICS, EXCL. COMBINATIONS WITH CORTICOSTEROIDS > G01AX Other antiinfectives and antiseptics > G01AX17 Dapivirine
- Drug groups > Antiviral > DG01889  Non-nucleoside reverse transcriptase inhibitor (NNRTI)
- Drug groups > Antiviral > DG03107  Anti-HIV agent > DG01656  HIV reverse transcriptase inhibitor
- Antimicrobials > Antivirals > Genome replication inhibitor > HIV reverse transcriptase inhibitor

Comment:
- HIV transmission prevention
- ATC code: G01AX17

Cross-references:
- CAS: 244767-67-7
- PubChem: 384585224
- PDB-CCD: TPB[PDBj]
